Gpank1 (MGI:MGI:2148975)
Organism: Mus musculus
Type: Gene Ontology causal activity model

Annotated activities:
- Gpank1 has no recorded biological process [no data found: GO_REF:0000015]
- Gpank1 has protein binding; input Npm1 [physical interaction: PMID 15596447]
Other statements:
- Gpank1 has no recorded location [no data found: GO_REF:0000015]